# Ni-sirohydrochlorin a,c-diamide reductive cyclase
EC 6.3.3.7
Class: Ligases > Forming carbon-nitrogen bonds > Cyclo-ligases
Systematic name: Ni-sirohydrochlorin a,c-diamide reductive cyclo-ligase (ADP-forming)
Also called: cfbC (gene name); cfbD (gene name)

[Reaction]
  ATP + Ni-sirohydrochlorin a,c-diamide + 3 reduced electron acceptor + H2O = ADP + phosphate + 15,173-seco-F430-173-acid + 3 electron acceptor

[Reactions in KEGG]
  ATP + Nickel-sirohydrochlorin a,c-diamide + 3 Reduced acceptor + H2O <=> ADP + Orthophosphate + 15,17(3)-Seco-F430-17(3)-acid + 3 Acceptor (R11628)

[Substrates]
  ATP; Ni-sirohydrochlorin a,c-diamide; reduced electron acceptor; H2O

[Products]
  ADP; phosphate; 15,17(3)-seco-F430-17(3)-acid; electron acceptor

[Pathways]
  Porphyrin metabolism (map00860)
  Metabolic pathways (map01100)
  Biosynthesis of secondary metabolites (map01110)
  Microbial metabolism in diverse environments (map01120)

[Comment]
  The enzyme, studied from the methanogenic archaeon Methanosarcina acetivorans, participates in the biosynthesis of the nickel-containing tetrapyrrole cofactor coenzyme F430, which is required by EC 2.8.4.1, coenzyme-B sulfoethylthiotransferase.

[Orthologs]
  Ni-sirohydrochlorin a,c-diamide reductive cyclase subunit CfbD (cfbD, K21611)
  Ni-sirohydrochlorin a,c-diamide reductive cyclase subunit CfbC (cfbC, K21610)

[History]
  EC 6.3.3.7 created 2017

[References]
  Pfaltz A et al. Biosynthesis of coenzyme F430 in methanogenic bacteria. Identification of 15,17(3)-seco-F430-17(3)-acid as an intermediate. Eur J Biochem 170:459-67 (1987) PMID:3691535
  Zheng K et al. The biosynthetic pathway of coenzyme F430 in methanogenic and methanotrophic archaea. Science 354:339-342 (2016) PMID:27846569
